Enriched pathways for radix tetrastigma hemsleyani flavonoid treated lung cancer cells
Analysis of change in microRNA expression profiles of lung cancer A549 cells treated with Radix tetrastigma hemsleyani flavonoids. Peigang Liu, et al. Onco Targets Ther. 2018;11:4283-4300. PMC6065472, Figure 7

Four main enriched signal pathways and their DE-miRNA target genes.Notes: (A) ErbB signaling pathway. (B) MAPK signaling pathway. (C) Lysosomes. (D) Endocytosis. The target genes of the known DE-miRNAs involved in each pathway are shown in red.Abbreviations: DE-miRNAs, differentially expressed microRNAs; MAPK, mitogen-activated protein kinase.

Possible Homo sapiens genes, matched automatically to the figure's text: CAT, EGF, CBL, AR, CRK, BTC, HBEGF, MYC, SHE, GRB2, NRG1, NRG2, MTOR, BAD, NRG3, NRG4, FOS, MOS, NF1, FLNA, JUND, TNF, TRAF2, FAS, DAXX, MAX, MKKS, MEF2C, TAB1, CD14, TAB2, ECSIT, NLK, SRC, BDNF
